Hgf
Organism: Mus musculus
Protein name: Hepatocyte growth factor

Receptors in cell-cell communication lists:
Met (Hepatocyte growth factor receptor): listed by Baccin 2020, CellChatDB v2, CellTalkDB, ConnectomeDB2025, LIANA mouse consensus, NicheNet v1, Skelly 2018; HGF signalling; secreted signaling; GrowthFactor; secreted ligand; curators' verdict: not expressed; PMID 28475121, 11735009, 15167892, 1655405, 1846706, 18495663, 19433454, 22689693
Cd44 (CD44 antigen): listed by Baccin 2020, CellTalkDB, ConnectomeDB2025, LIANA mouse consensus, NicheNet v1, Skelly 2018; inferred from the human pair; predicted; GrowthFactor; secreted ligand; curators' verdict: not expressed; PMID 10037743, 26181364
Sdc1 (Syndecan-1): listed by Baccin 2020, ConnectomeDB2025, LIANA mouse consensus, NicheNet v1, OmniPath ligrecextra, Skelly 2018; inferred from the human pair; predicted; GrowthFactor; secreted ligand; curators' verdict: not expressed; PMID 11830493
Sdc2 (Syndecan-2): listed by Baccin 2020, CellTalkDB, LIANA mouse consensus, NicheNet v1, OmniPath ligrecextra, Skelly 2018; predicted; GrowthFactor; secreted ligand; curators' verdict: not expressed; PMID 26381016, 8157651
Nrp1 (Neuropilin-1): listed by CellTalkDB, ConnectomeDB2025, LIANA mouse consensus, NicheNet v1; inferred from the human pair; predicted; PMID 22948112, 15695515, 18065694
St14 (Suppressor of tumorigenicity 14 protein homolog): listed by Baccin 2020, LIANA mouse consensus, OmniPath ligrecextra, Skelly 2018; GrowthFactor; secreted ligand; curators' verdict: not expressed; PMID 10962009, 12372819
Itgb1 (Integrin beta-1): listed by CellTalkDB, LIANA mouse consensus, OmniPath ligrecextra; PMID 24844558, 32196115
Nrp2 (Neuropilin-2): listed by CellTalkDB, ConnectomeDB2025; inferred from the human pair; PMID 22948112, 18065694
A2APM2: listed by OmniPath ligrecextra; PMID 10037743, 26181364
D3YVY2: listed by OmniPath ligrecextra; stimulation; PMID 24362531, 14685170, 1846706, 28475121, 16537482, 15161915, 17145710, 1655405, 19433454, 28534512, 8380735, 17981115, 22897854, 15167892, 20624990, 23882082, 17667909, 18495663, 16397249, 22001117, 17804794, 20178463, 27147579, 15218027, 34064863, 24859116, 23331499, 37450419, 34210960
Insr (Insulin receptor): listed by NicheNet v1; predicted
Plxnb1 (Plexin-B1): listed by CellTalkDB; PMID 20164843
Vtn (Vitronectin): listed by NicheNet v1; predicted